Equation: anthraniloyl-CoA + methanol = O-methyl anthranilate + CoA
Left side:
- anthraniloyl-CoA [anthraniloyl-CoA(4−)]: CHEBI:57331; formula C28H37N8O17P3S, charge -4; SMILES CC(C)(COP(=O)([O-])OP(=O)([O-])OC[C@H]1O[C@@H](n2cnc3c(N)ncnc32)[C@H](O)[C@@H]1OP(=O)([O-])[O-])[C@@H](O)C(=O)NCCC(=O)NCCSC(=O)c1ccccc1N
- methanol: CHEBI:17790; formula CH4O, charge 0; SMILES CO
Right side:
- O-methyl anthranilate [methyl anthranilate]: CHEBI:73244; formula C8H9NO2, charge 0; SMILES COC(=O)c1ccccc1N
- CoA [coenzyme A(4−)]: CHEBI:57287; formula C21H32N7O16P3S, charge -4; SMILES CC(C)(COP(=O)([O-])OP(=O)([O-])OC[C@H]1O[C@@H](n2cnc3c(N)ncnc32)[C@H](O)[C@@H]1OP(=O)([O-])[O-])[C@@H](O)C(=O)NCCC(=O)NCCS
Reaction SMILES (left to right): CC(C)(COP(=O)([O-])OP(=O)([O-])OC[C@H]1O[C@@H](N2C=NC3=C2N=CN=C3N)[C@H](O)[C@@H]1OP(=O)([O-])[O-])[C@@H](O)C(=O)NCCC(=O)NCCSC(=O)C1=CC=CC=C1N.CO>>COC(=O)C1=C(N)C=CC=C1.CC(C)(COP(=O)([O-])OP(=O)([O-])OC[C@H]1O[C@@H](N2C=NC3=C2N=CN=C3N)[C@H](O)[C@@H]1OP(=O)([O-])[O-])[C@@H](O)C(=O)NCCC(=O)NCCS
Status: approved, chemically balanced.

Enzymes curated in Swiss-Prot (1 proteins, 1 organisms):
- Vitis labrusca (Concord grape): AMAT (Q3ZPN4; experimental; PMID:16262710)

Literature: PMID:16262710

Enzyme classification: EC 2.3.1.232, methanol O-anthraniloyltransferase
Cross-references: KEGG R10681; MetaCyc RXN-14835
Rhea entry RHEA:37659.
